Organism: Homo sapiens
Source: DisGeNet, disease

Members (269):
1. ABCB1, ABI3BP, ACE, ACP1, ACSL4, ACSM1, ADCY5, ADCY7, ADORA2A, ADRA1A, AKAP8, ALB, ANPEP, APAF1, APRT, ARRB1, ARSA, ARTN, ATP7B, AVP, BCL9, BCR, BDKRB2, BDNF, BMP7, CACNA1C, CADM1, CAMK2A, CAT, CC2D1A, CCKAR, CCL2, CCL24, CCND1, CD34, CDH7, CDKN2A, CHRM3, CLOCK, CMYA5, CNP, CNR1, CNR2, CNTNAP2, COMT, CREB1, CREM, CRH, CRHBP, CRHR1
2. CRP, CSF2RB, CSF3, CTLA4, CTNND2, CUX1, CXCL10, CYP2C19, CYP2C9, CYP2D6, DAOA, DBH, DCANP1, DDC, DDIT4, DEAF1, DGKH, DISC1, DIXDC1, DLG2, DLG3, DLG4, DRD2, DRD3, DRD4, DRD5, DTNBP1, EDEM1, EGF, EGFR, EHD3, EIF4B, EMP1, ENPEP, ERBB3, ESR2, FAAH, FGF2, FGFR1, FKBP4, FKBP5, FMR1, FOS, FOXD3, FOXP2, FREM3, FTH1, FTL, GABBR2, GAD1
3. GALR2, GCH1, GDE1, GDNF, GFAP, GHRL, GJA1, GLO1, GLT8D1, GMIP, GNB1, GNB1L, GNB3, GRIA2, GRIA4, GRIK4, GRM1, GRM5, GRM7, GSK3A, GSK3B, HDAC5, HDAC9, HIF1A, HLF, HOMER1, HP, HPSE, HSP90AA1, HSPA12A, HSPA1A, HSPA1B, HSPA1L, HSPA4, HTR1A, HTR1B, HTR2A, HTR2C, HTR3A, HTR3B, HTR7, IFNA13, IFNA2, IFNG, IKBKE, IL10, IL11, IL19, IL1B, IL20
4. IL24, IL2RA, IL6, INS, IRF7, ITIH1, KALRN, KCNK2, KDR, KMO, KPNA3, KYAT3, LDHA, LHPP, LRP1, LRP8, LSAMP, LTA, M6PR, MAOA, MAOB, MAP2, MAP2K1, MCTP2, MDGA1, MDM4, MED12, MIF, MMP8, MORC1, MTHFR, MTOR, MYT1L, NCAM1, NDUFV1, NDUFV2, NEFL, NELL1, NOS1, NPAS3, NPY, NPY1R, NR3C1, NR3C2, NR4A2, NTF3, NTM, NTRK2, NTRK3, OAS2
5. OXT, OXTR, PAWR, PCLO, PCNT, PDE11A, PDLIM5, PDYN, PEA15, PFKFB3, PINK1, PLCB1, PLG, POMC, PON1, POU3F1, PRIMA1, PRKCB, PROK2, PROM1, PSMB4, PTGS2, PTPRR, PTX3, QKI, RAPGEF5, RAPH1, REEP5, RELN, REN, RNF41, S100A10, S100B, SAT1, SEC24C, SELP, SERPINE1, SGK1, SLC17A6, SLC1A6, SLC5A7, SLC6A13, SLC6A15, SLC6A2, SLC6A4, SLIT3, SNAP25, SOD1, SOX9, SRRT
6. SST, SSTR5, TBX21, TDO2, TEF, TERT, TFCP2, TH, TLR7, TNF, TOMM40, TPH1, TPH2, TRH, TYK2, UCN3, VAMP2, VIP, ZBTB16

Category: Unipolar Depression